Type: protein
Organism: Homo sapiens

Targets:
[this protein] up-regulates PLCG1 (indirect). PMID 23074268
[this protein] up-regulates the activity of SRC (indirect). PMID 15345719
[this protein] up-regulates the activity of GNG2 by binding. PMID 10696571
[this protein] up-regulates PI3K (complex) by binding. PMID 16537363
[this protein] up-regulates PIK3CA by binding. PMID 16537363
[this protein] up-regulates PLCB2 by binding. PMID 1465133
[this protein] down-regulates PLCB1 by binding. PMID 8870665
[this protein] is a component of GNB/GNG (complex). PMID 23994464

Regulator: GNB1
Identifier: P62873
Protein name: Guanine nucleotide-binding protein G(I)/G(S)/G(T) subunit beta-1